A KEGG ortholog group

[Pathways]
  Virion - Orthopoxvirus (map03268)

[Functional classification]
  KEGG Orthology (KO) > Brite Hierarchies > Protein families: metabolism > Peptidases and inhibitors
  KEGG Orthology (KO) > Brite Hierarchies > Viral protein families > Viral proteins
  Peptidases and inhibitors > Peptidase inhibitors > Family I4: serpin family
  Viral proteins > dsDNA viruses > Poxviridae

This ortholog is Orthopoxvirus serine proteinase inhibitor 3.
KEGG ortholog K25943
Symbol: K2L

[References]
  Boursnell ME et al. Non-essential genes in the vaccinia virus HindIII K fragment: a gene related to serine protease inhibitors and a gene related to the 37K vaccinia virus major envelope antigen. J Gen Virol 69 ( Pt 12):2995-3003 (1988) PMID:3264331
  Zhou J et al. The vaccinia virus K2L gene encodes a serine protease inhibitor which inhibits cell-cell fusion. Virology 189:678-86 (1992) PMID:1641985
